# acyl-lipid Delta12-acetylenase
EC 1.14.19.39
Class: Oxidoreductases > Acting on paired donors, with incorporation or reduction of molecular oxygen > With oxidation of a pair of donors resulting in the reduction of O2 to two molecules of water
Systematic name: Delta12 acyl-lipid,ferrocytochrome-b5:oxygen oxidoreductase (12,13-dehydrogenating)

[Reaction]
- linoleoyl-[glycerolipid] + 2 ferrocytochrome b5 + O2 + 2 H+ = crepenynyl-[glycerolipid] + 2 ferricytochrome b5 + 2 H2O

[Reactions in KEGG]
- Linoleate + 2 Ferrocytochrome b5 + Oxygen + 2 H+ <=> Crepenynate + 2 Ferricytochrome b5 + 2 H2O (R05740)

[Substrates]
- linoleoyl-[glycerolipid]; ferrocytochrome b5; O2; H+

[Products]
- crepenynyl-[glycerolipid]; ferricytochrome b5; H2O

[Pathways]
- Linoleic acid metabolism (map00591)

[Comment]
- The enzyme, characterized from the plant Crepis alpina, converts the double bond at position 12 of linoleate into a triple bond. The product is the main fatty acid found in triacylglycerols in the seed oil of Crepis alpina.

[Orthologs]
- acyl-lipid delta12-acetylenase (K08262)

[History]
- EC 1.14.19.39 created 2000 as EC 1.14.99.33, transferred 2015 to EC 1.14.19.39

[References]
- Banas A et al. Biosynthesis of an acetylenic fatty acid in microsomal preparations from developing seeds Crepis alpina. Physiol Biochem Mol Biol Plant [Proc Int Symp Plant Lipids] 12th:57-59 (1997)
- Lee M et al. Identification of non-heme diiron proteins that catalyze triple bond and epoxy group formation. Science 280:915-8 (1998) PMID:9572738
- Nam JW and Kappock TJ. Cloning and transcriptional analysis of Crepis alpina fatty acid desaturases affecting the biosynthesis of crepenynic acid. J Exp Bot 58:1421-32 (2007) PMID:17329262
